Organism: Mycobacterium ulcerans (strain Agy99)

Sub-pathway: L-histidine from 5-phospho-alpha-D-ribose 1-diphosphate
Step 2 of 9: Phosphoribosyl-ATP pyrophosphatase, gene hisE (MUL_2353), UniProt A0PQV0, EC 3.6.1.31
  1-(5-phospho-beta-D-ribosyl)-ATP + H2O = 1-(5-phospho-beta-D-ribosyl)-5'-AMP + diphosphate + H(+) [RHEA:22828]
  Location: Cytoplasm
  Evidence for the pathway: by sequence model
Step 3 of 9: Phosphoribosyl-AMP cyclohydrolase, gene hisI (MUL_1579), UniProt A0PP21, EC 3.5.4.19
  1-(5-phospho-beta-D-ribosyl)-5'-AMP + H2O = 1-(5-phospho-beta-D-ribosyl)-5-[(5-phospho-beta-D-ribosylamino)methylideneamino]imidazole-4-carboxamide [RHEA:20049]
  Cofactors: Mg(2+), Zn(2+)
  Location: Cytoplasm
  Evidence for the pathway: by sequence model
Step 4 of 9: Phosphoribosyl isomerase A, gene priA (MUL_1576), UniProt A0PP18, EC 5.3.1.16, 5.3.1.24
  1-(5-phospho-beta-D-ribosyl)-5-[(5-phospho-beta-D-ribosylamino)methylideneamino]imidazole-4-carboxamide = 5-[(5-phospho-1-deoxy-D-ribulos-1-ylimino)methylamino]-1-(5-phospho-beta-D-ribosyl)imidazole-4-carboxamide [RHEA:15469]
  N-(5-phospho-beta-D-ribosyl)anthranilate = 1-(2-carboxyphenylamino)-1-deoxy-D-ribulose 5-phosphate [RHEA:21540]
  Location: Cytoplasm
  Evidence for the pathway: by sequence model
Step 5 of 9: Imidazole glycerol phosphate synthase subunit HisF, gene hisF (MUL_1578), UniProt A0PP20, EC 4.3.2.10
  5-[(5-phospho-1-deoxy-D-ribulos-1-ylimino)methylamino]-1-(5-phospho-beta-D-ribosyl)imidazole-4-carboxamide + L-glutamine = D-erythro-1-(imidazol-4-yl)glycerol 3-phosphate + 5-amino-1-(5-phospho-beta-D-ribosyl)imidazole-4-carboxamide + L-glutamate + H(+) [RHEA:24793]
  Location: Cytoplasm
  Function: IGPS catalyzes the conversion of PRFAR and glutamine to IGP, AICAR and glutamate. The HisF subunit catalyzes the cyclization activity that produces IGP and AICAR from PRFAR using the ammonia provided by the HisH subunit.
  Evidence for the pathway: by sequence model
Step 6 of 9: Imidazoleglycerol-phosphate dehydratase, gene hisB (MUL_1574), UniProt A0PP16, EC 4.2.1.19
  D-erythro-1-(imidazol-4-yl)glycerol 3-phosphate = 3-(imidazol-4-yl)-2-oxopropyl phosphate + H2O [RHEA:11040]
  Location: Cytoplasm
  Evidence for the pathway: by sequence model
Step 7 of 9: Histidinol-phosphate aminotransferase, gene hisC (MUL_1573), UniProt A0PP15, EC 2.6.1.9
  L-histidinol phosphate + 2-oxoglutarate = 3-(imidazol-4-yl)-2-oxopropyl phosphate + L-glutamate [RHEA:23744]
  Cofactors: pyridoxal 5'-phosphate
  Evidence for the pathway: by sequence model

Pathway: L-histidine biosynthesis (amino-acid biosynthesis) in Mycobacterium ulcerans (strain Agy99).
